Organism: Arabidopsis thaliana
Source: PlantGSEA

Genes (28):
ACX4, FTM1, ACX5, SSI2, AT5G16230, PAS2, AT3G02610, AT3G04000, FAD3, AT4G00520, AT3G03980, ACX6, AT3G02630, AT1G01710, AT1G24360, FAD2, PKT4, ACX3, AT1G63380, AT4G13180, AT5G16240, FAD6, ACX2, CER10, FAD7,
ACX1, AT3G02620, FAD8

Biosynthesis of unsaturated fatty acids

Gene set: KEGG_BIOSYNTHESIS_OF_UNSATURATED_FATTY_ACIDS
NA
Authors: Liming Lai and Xijin Ge
Collection: KEGG
